Text mining of the figure suggests these Homo sapiens genes: AGPS

Caption: A hypothetical model for the role of BZ1 in the AGPs and galactolipid biosynthetic pathway for cell wall biosynthesis and chloroplast membranes formation, respectively
Paper: The Rice BZ1 Locus Is Required for Glycosylation of Arabinogalactan Proteins and Galactolipid and Plays a Role in both Mechanical Strength and Leaf Color. Sitong Liu, et al. Rice (N Y). 2020;13:41. PMC7300173, F8
Pathway figure: Hypothetical model for the role of BZ1 in the AGPs and galactolipid biosynthetic pathway for cell wall biosynthesis and chloroplast membranes formation, respectively
